Relations of Homo sapiens DDX5 in Comparative Toxicogenomics Database, through Pathway Commons
This database curates links between chemicals and genes. Its gene-to-gene pairs are inferred by rule, often only because both genes are linked to the same chemical, so the cited papers may not show a direct effect.

DDX5 has its expression controlled by INS [PMID 28628672]; NOG [PMID 27188386].
DDX5 has its state changed by AQP7 [PMID 11972053, 32406909]; AQP9 [PMID 11972053, 19341753, 32406909]; AS3MT [PMID 28537708, 32406909]; CTSL [PMID 23968587, 32406909]; GSTO1 [PMID 16930657, 32406909]; OGA; PNP [PMID 12928150, 19248796, 32406909]; SLCO1B1 [PMID 16479312, 32406909].
DDX5 is affected by 17beta-hydroxy-17-methylestra-4,9,11-trien-3-one [PMID 17220478]; 2,2',4,4'-Tetrabromodiphenyl ether [PMID 31675489]; 2,4-dibromophenyl 2,4,6-tribromophenyl ether [PMID 31675489]; 3',5'-cyclic UMP; 3,3',5,5'-tetrabromobisphenol A [PMID 31675489]; 3-isobutyl-1-methyl-7H-xanthine [PMID 28628672]; Arsenic Trioxide [PMID 25419056]; CGP 52608 [PMID 28238834]; FR900359 [PMID 37730182]; acetylsalicylic acid [PMID 15928584]; acrolein [PMID 32699268]; aflatoxin B1 [PMID 27153756]; alpha-pinene [PMID 32699268]; arsenite(3-) [PMID 32406909]; atrazine [PMID 22378314]; benzo[a]pyrene diol epoxide I [PMID 26238291]; bisphenol A [PMID 28628672, 31675489, 32156529, 33221593, 36232920, 37567409]; bisphenol F [PMID 28628672]; cadmium atom [PMID 35301059]; caffeine [PMID 35688186]; carbamazepine [PMID 24752500]; chloropicrin [PMID 26352163]; copper(II) oxide [PMID 25470785]; copper(II) sulfate [PMID 19549813]; decabromodiphenyl ether [PMID 31675489].
DDX5 is affected by dexamethasone [PMID 28628672]; diclofenac [PMID 24752500]; dicrotophos [PMID 28302478]; diuron [PMID 21551480, 35967413]; dorsomorphin [PMID 27188386]; enzyme inhibitor [PMID 23301498]; ethyl methanesulfonate [PMID 23649840]; haloperidol [PMID 34122009]; hydrogen peroxide [PMID 20044591]; indometacin [PMID 28628672]; ivermectin [PMID 32959892]; methyl methanesulfonate [PMID 23649840]; methylmercury chloride [PMID 28001369]; ozone [PMID 32699268]; perfluorooctanoic acid [PMID 26879310]; phenylmercury acetate [PMID 26272509, 27188386]; quercetin [PMID 19207037]; ribonucleotide; rotenone [PMID 29955902]; trichostatin A [PMID 24935251]; valproic acid [PMID 23179753, 24383497, 26272509, 27188386]; volatile organic compound [PMID 32699268].
DDX5 is in a complex with G3BP1; NDRG1; RORA.